MNXR147866: Acetaldehyde oxime hydro-lyase

Reaction: R-CN (MNXM728774) + H2O (WATER) = Aldoxime (MNXM728812)
Not balanced or not checked.
Compounds:
- R-CN (MNXM728774; seedM:cpd00542), CN*, charge 0, SMILES [*]C#N
- H2O (WATER; mnx:WATER), H2O, charge 0, SMILES [H]O[H]
- Aldoxime (MNXM728812; seedM:cpd01729), CH3NO*, charge 1, SMILES [*]/C([H])=[N+](\[H])O[H]
EC numbers: 4.99.1.5 (Transferred entry: 4.8.1.2)

The same reaction in each source database:
- ModelSEED rxn02030 (Acetaldehyde oxime hydro-lyase; R02827): Aldoxime = H2O + R-CN
